Methyltestosterone
KEGG compound C07198

[Properties]
Formula: C20H30O2
Exact mass: 302.2246
Mol weight: 302.45

[Classification]
Lipids > ST  Sterol lipids > ST02 Steroids > ST0202 C19 steroids (androgens) and derivatives

[Comment]
Same as: D00408

[Cross-references]
CAS: 58-18-4
PubChem: 9407
LIPIDMAPS: LMST02020029
NIKKAJI: J1.385D
